Reaction: 4 Cytochrome c3 + 6 H2O = 4 Cytochrome c2 + 3 O2
Not balanced or not checked.
Compounds:
- Cytochrome c3 (MNXM731953; seedM:cpd00109), C42H42FeN8O8S2*4, charge -1, SMILES [*]NC(=O)[C@H](CSC(C)C1=C(C)C2=N/C1=C\C1=C(C)C(CCC(=O)[O-])=C3/C=C4\N=C(/C=C5/C(C)=C(C(C)SC[C@H](NC([*])=O)C(=O)N[*])/C(=C/2)N5[Fe+]N13)C(C)=C4CCC(=O)[O-])NC([*])=O
- H2O (WATER; mnx:WATER), H2O, charge 0, SMILES [H]O[H]
- Cytochrome c2 (MNXM731962; seedM:cpd00110), C42H42FeN8O8S2*4, charge -2, SMILES [*]NC(=O)[C@H](CSC(C)C1=C(C)C2=N/C1=C\C1=C(C)C(CCC(=O)[O-])=C3/C=C4\N=C(/C=C5/C(C)=C(C(C)SC[C@H](NC([*])=O)C(=O)N[*])/C(=C/2)N5[Fe]N13)C(C)=C4CCC(=O)[O-])NC([*])=O
- O2 (MNXM735438; chebi:15379), O2, charge 0, SMILES O=O

The same reaction in each source database:
- ModelSEED: 3 O2 + 12 H+ + 4 Cytochrome c2+ = 6 H2O + 4 Cytochrome c3+

Names: R_Ferrocytochrome_c_oxygen_oxidoreductase; R_R00081_c

Source identifiers: ModelSEED rxn31385
MetaNetX MNXR179774
